SPOA0336 regulon
Sulfitobacter sp. EE-36, RegPrecise 3

Biological process: Sugar utilization
Regulator family: LacI
Regulator locus tag: EE36_06243
Regulog: SPOA0336 - Rhodobacterales
Regulator type: Transcription factor
Size: 6 genes in 2 operons
Method: comparative genomics reconstruction; positions are relative to the first gene's start codon

Regulated operons:
- SPOA0335-SPOA0334-SPOA0333-COG0129-kdgK. Site: AGATGACAGCGCTGTCATTA at -74 (score 5.5). Genes: SPOA0335 (EE36_06248): TRAP dicarboxylate family transporter, DctP subunit; SPOA0334 (EE36_06253): TRAP dicarboxylate family transporter, DctQ subunit; SPOA0333 (EE36_06258): TRAP dicarboxylate family transporter, DctM subunit; COG0129 (EE36_06263): L-arabinonate dehydratase; kdgK (EE36_06268): 2-dehydro-3-deoxygluconate kinase (EC 2.7.1.45).
- SPOA0336. Site: TAATGACAGCGCTGTCATCT at -64 (score 5.5). Genes: SPOA0336 (EE36_06243): Transcriptional regulator, LacI family.
